Curated chemical-gene interactions, Comparative Toxicogenomics Database
Organism: Rattus norvegicus

The compound results in decreased expression of protein:
- Cdkn1b (PMID 15654767)
- Tlr4 (PMID 16651628)

The compound results in increased expression of mRNA:
- Slc18a2, Slc6a3 (PMID 14552908)

The compound results in increased expression of protein:
- Cdkn1a (PMID 15654767)

The compound results in increased activity of protein:
- Th (PMID 14552908)

Interactions in context:
- CD14 protein affects the reaction [the compound results in increased secretion of Nitric Oxide] (PMID 16651628)
- the compound inhibits the reaction [Methylmercury Compounds results in decreased phosphorylation of NTRK1 protein] (PMID 25545984)
- the compound inhibits the reaction [staurosporine aglycone results in decreased phosphorylation of NTRK1 protein] (PMID 25545984)
- PLD1 protein affects the reaction [dinitrophenyl-bovine serum albumin affects the localization of the compound] (PMID 19794068)
- PLD2 protein affects the reaction [dinitrophenyl-bovine serum albumin affects the localization of the compound] (PMID 19794068)

Effects on cell and tissue processes:
- the compound inhibits the reaction [Methylmercury Compounds results in increased apoptotic process], in PC12 Cells (PMID 25545984)
- the compound inhibits the reaction [staurosporine aglycone results in increased apoptotic process], in PC12 Cells (PMID 25545984)
- the compound inhibits the reaction [Gentamicins results in increased cell death], in Organ of Corti, Hair Cells, Auditory, Cells, Cultured (PMID 20709153)
- the compound inhibits the reaction [Methylmercury Compounds results in decreased cell population proliferation], in PC12 Cells (PMID 25545984)
- the compound inhibits the reaction [staurosporine aglycone results in decreased cell population proliferation], in PC12 Cells (PMID 25545984)
- [beta-N-methylamino-L-alanine affects ganglioside biosynthetic process] which results in increased abundance of the compound, in CA2 Region, Hippocampal (PMID 27956354)
- [beta-N-methylamino-L-alanine affects ganglioside biosynthetic process] which results in increased abundance of the compound, in CA3 Region, Hippocampal (PMID 27956354)

Compound: G(M1) Ganglioside (MeSH D005677)
